Pathway figure: Predictive biomarkers for PARPi efficacy
Paper: Honing in on PARPi response in Prostate Cancer: from HR pathway- to gene-by-gene granularity. Alexandra O. Sokolova, et al. Clin Cancer Res. ;26(11):2439-2440. PMC7269828, F1
Automatic matches of the figure's words to Homo sapiens gene names (unchecked): BRCA2, FANCA, RAD51B, CHEK2, PALB2, ATM, CDK12

Caption: Predictive biomarkers for PARPi efficacy. Currently, alterations in HR repair genes are used to predict loss of HR repair function and to select prostate cancer patients most likely to respond to PARPi, potentially overlooking other causes of HR function loss. HR repair function loss consequences (i.e. genomic footprint) may be a better predictive biomarker for response to PARPi.HR- homologous recombination; HRD – homologous recombination deficiency; PARPi - Poly-ADP-ribose-polymerase inhibitors
